RHEA:68036: (S)-cystathionine ketimine + NADPH + 2 H(+) = (3R,5S)-2,3,5,6,7-pentahydro-1,4-thiazepine-3,5-dicarboxylate + NADP(+)

Left side:
- (S)-cystathionine ketimine [(S)-cystathionine ketimine(2−)]: CHEBI:176808; formula C7H7NO4S, charge -2; SMILES O=C([O-])C1=N[C@H](C(=O)[O-])CCSC1
- NADPH [NADPH(4−)]: CHEBI:57783; formula C21H26N7O17P3, charge -4; SMILES NC(=O)C1=CN([C@@H]2O[C@H](COP(=O)([O-])OP(=O)([O-])OC[C@H]3O[C@@H](n4cnc5c(N)ncnc54)[C@H](OP(=O)([O-])[O-])[C@@H]3O)[C@@H](O)[C@H]2O)C=CC1
- 2 x H(+) [hydron]: CHEBI:15378; formula H, charge 1; SMILES [H+]
Right side:
- (3R,5S)-2,3,5,6,7-pentahydro-1,4-thiazepine-3,5-dicarboxylate [(3R,5S)-2,3,5,6,7-pentahydro-1,4-thiazepine-3,5-dicarboxylate(1−)]: CHEBI:176810; formula C7H10NO4S, charge -1; SMILES O=C([O-])[C@@H]1CCSC[C@@H](C(=O)[O-])[NH2+]1
- NADP(+) [NADP(3−)]: CHEBI:58349; formula C21H25N7O17P3, charge -3; SMILES NC(=O)c1ccc[n+]([C@@H]2O[C@H](COP(=O)([O-])OP(=O)([O-])OC[C@H]3O[C@@H](n4cnc5c(N)ncnc54)[C@H](OP(=O)([O-])[O-])[C@@H]3O)[C@@H](O)[C@H]2O)c1
Reaction SMILES (left to right): O=C([O-])C1=N[C@H](C(=O)[O-])CCSC1.NC(=O)C1=CN([C@@H]2O[C@H](COP(=O)([O-])OP(=O)([O-])OC[C@H]3O[C@@H](N4C=NC5=C4N=CN=C5N)[C@H](OP(=O)([O-])[O-])[C@@H]3O)[C@@H](O)[C@H]2O)C=CC1.[H+].[H+]>>O=C([O-])[C@@H]1CCSC[C@@H](C(=O)[O-])[NH2+]1.NC(=O)C1=CC=C[N+]([C@@H]2O[C@H](COP(=O)([O-])OP(=O)([O-])OC[C@H]3O[C@@H](N4C=NC5=C4N=CN=C5N)[C@H](OP(=O)([O-])[O-])[C@@H]3O)[C@@H](O)[C@H]2O)=C1
Status: approved, chemically balanced.

Enzymes curated in Swiss-Prot (5 proteins, 5 organisms):
- Bos taurus (Bovine): CRYM, Ketimine reductase mu-crystallin (Q2KHX6; physiological direction left-to-right; experimental; PMID:3191146)
- Homo sapiens (Human): CRYM, Ketimine reductase mu-crystallin (Q14894; physiological direction left-to-right; by similarity)
- Macropus fuliginosus (Western gray kangaroo) (Kangurus fuliginosus): CRYM, Ketimine reductase mu-crystallin (Q28488; physiological direction left-to-right; by similarity)
- Mus musculus (Mouse): Crym, Ketimine reductase mu-crystallin (O54983; physiological direction left-to-right; by similarity)
- Rattus norvegicus (Rat): Crym, Ketimine reductase mu-crystallin (Q9QYU4; physiological direction left-to-right; by similarity)

Literature: PMID:3371353, PMID:21332720
